Automatic matches of the figure's words to Homo sapiens gene names (unchecked): CDK5RAP3, CDK1, CHEK2, CHEK1, BAX, RPL26, MTOR
Automatic matches of the figure's words to Mus musculus gene names (unchecked): Cdk5rap3, Cdk1, Chek2, Chek1, Bax, Rpl26, Mtor

Caption: Schematic model for the effect of CDK5RAP3 deficiency on cell growth. In normal, CDK5RAP3 is distributed in the centrosome, spindle and endoplasmic reticulum, the cells undergoes the growth and proliferation. However, when CDK5RAP3 is deficiency, the cell cycle is blocked in G2/M and cell proliferation slows down, and the partial cycle block does not cause apoptosis. Additionally, CDK5RAP3 distributed in the endoplasmic reticulum combined with the deficiency of RPL26 will inhibit the mTOR pathway, aggravate autophagy and trigger apoptosis
Paper: CDK5RAP3, an essential regulator of checkpoint, interacts with RPL26 and maintains the stability of cell growth. Hongchen Yan, et al. Cell Prolif. 2022 May;55(5):e13240. PMC9136512, F10
Pathway figure: CDK5RAP3, an essential regulator of checkpoint, interacts with RPL26 and maintains the stability of cell growth
